Text mining of the figure suggests these Homo sapiens genes: APC, CD80, CD86, ICOS, CD28, GSK3B, FOXP3, CXCR3
Text mining of the figure suggests these Mus musculus genes: Apc, Icosl, Cd80, Cd86, Icos, Cd28, Foxp3, Cxcr3

Caption: ICOS signaling pathway in Tregs. ICOS-ICOSL interaction promotes the generation, proliferation, survival and suppressive ability of regulatory T cells (Tregs) through complex signaling pathways. First, activation of ICOS promotes Foxp3 transcription, favoring NFAT binding to FOXP3 over AP-1 and upregulating FOXP3 downstream regulatory genes, such as Il-10 and Tgf-β. Second, ICOS engagement induces PI3K recruitment to the YMFM motif at the cytoplasmic tail and the phosphorylation of Akt. Activation of Akt can induce Bcl-2 expression and inhibit pro-apoptotic Bcl-2 family protein production, thereby promoting ICOS+ Treg survival. Furthermore, ICOS also activates the mTORC1 signals, which is suggested to mediate protein synthesis and metabolism in Tregs. In addition, ICOS expression elevates CXCR3 expression, which promotes the migration of Tregs to inflammatory tissues.
Paper: ICOS+ Tregs: A Functional Subset of Tregs in Immune Diseases. Dan-Yang Li, et al. Front Immunol. 2020;11:2104. PMC7485335, F2
Pathway figure: ICOS signaling pathway in Tregs
